A biosynthetic gene cluster
Organism: Planobispora rosea (NCBI taxon 35762)
Biosynthetic class: NRPS, Type I
Locus: NZ_JPMW01000001.1, positions 6441902-6461884
Annotation: completeness unknown, quality questionable.

Genes, in cluster order
- EV45_RS28690 (WP_068925904.1): isochorismate synthase. predicted role: biosynthetic; domains EntC; EC 5.4.4.2
- EV45_RS28695 (WP_068925906.1): AMP-binding protein. predicted role: biosynthetic, additional; domain order AMP-binding
- EV45_RS28700 (WP_068925907.1): isochorismatase family protein. predicted role: biosynthetic, additional
- EV45_RS44005 (WP_244894130.1): phosphopantetheine-binding protein. predicted role: biosynthetic, additional; domain order PP-binding
- EV45_RS28710 (WP_068925909.1): non-ribosomal peptide synthetase. predicted role: biosynthetic; domain order Condensation_Starter - AMP-binding - PCP - Condensation_LCL - AMP-binding - PCP - Thioesterase
- EV45_RS28715 (WP_068925911.1): MbtH family protein. predicted role: biosynthetic, additional
- EV45_RS28720 (WP_268249384.1): MFS transporter. predicted role: transport
- EV45_RS28725 (WP_068925913.1): hypothetical protein
- EV45_RS28730 (WP_229803710.1): hypothetical protein
- EV45_RS28735 (WP_218061751.1): hypothetical protein. predicted role: biosynthetic, additional
- fes (EV45_RS28740, WP_176728586.1): enterochelin esterase. predicted role: biosynthetic, additional; EC 3.1.1.-
- EV45_RS28745 (WP_068925917.1): iron chelate uptake ABC transporter family permease subunit. predicted role: transport
- EV45_RS28750 (WP_068925918.1): iron-siderophore ABC transporter substrate-binding protein. predicted role: transport

References: PMID 34156292

This cluster makes benarthin, dibenarthin (MIBiG BGC0002688).

Compounds
- benarthin
- dibenarthin